Organism: Vibrio cholerae serotype O1 (strain ATCC 39541 / Classical Ogawa 395 / O395)

Sub-pathway: L-glutamate and succinate from L-arginine
Step 4 of 5: N-succinylglutamate 5-semialdehyde dehydrogenase, gene astD (VC0395_A2193), UniProt A5F529, EC 1.2.1.71
  N-succinyl-L-glutamate 5-semialdehyde + NAD(+) + H2O = N-succinyl-L-glutamate + NADH + 2 H(+) [RHEA:10812]
  Function: Catalyzes the NAD-dependent reduction of succinylglutamate semialdehyde into succinylglutamate.
  Evidence for the pathway: by sequence model
Step 5 of 5: Succinylglutamate desuccinylase, gene astE (VC0395_A0863), UniProt A5F1U8, EC 3.5.1.96
  N-succinyl-L-glutamate + H2O = L-glutamate + succinate [RHEA:15169]
  Cofactors: Zn(2+)
  Evidence for the pathway: by sequence model

Pathway: L-arginine degradation via AST pathway (amino-acid degradation) in Vibrio cholerae serotype O1 (strain ATCC 39541 / Classical Ogawa 395 / O395).
